RHEA:72243: catechol + S-adenosyl-L-methionine = guaiacol + S-adenosyl-L-homocysteine + H(+)

Left side:
- catechol: CHEBI:18135; formula C6H6O2, charge 0; SMILES Oc1ccccc1O
- S-adenosyl-L-methionine [S-adenosyl-L-methionine zwitterion]: CHEBI:59789; formula C15H23N6O5S, charge 1; SMILES C[S+](CC[C@H]([NH3+])C(=O)[O-])C[C@H]1O[C@@H](n2cnc3c(N)ncnc32)[C@H](O)[C@@H]1O
Right side:
- guaiacol: CHEBI:28591; formula C7H8O2, charge 0; SMILES COc1ccccc1O
- S-adenosyl-L-homocysteine [S-adenosyl-L-homocysteine zwitterion]: CHEBI:57856; formula C14H20N6O5S, charge 0; SMILES Nc1ncnc2c1ncn2[C@@H]1O[C@H](CSCC[C@H]([NH3+])C(=O)[O-])[C@@H](O)[C@H]1O
- H(+) [hydron]: CHEBI:15378; formula H, charge 1; SMILES [H+]
Reaction SMILES (left to right): OC1=C(O)C=CC=C1.C[S+](CC[C@H]([NH3+])C(=O)[O-])C[C@H]1O[C@@H](N2C=NC3=C2N=CN=C3N)[C@H](O)[C@@H]1O>>COC1=CC=CC=C1O.NC1=NC=NC2=C1N=CN2[C@@H]1O[C@H](CSCC[C@H]([NH3+])C(=O)[O-])[C@@H](O)[C@H]1O.[H+]
Status: approved, chemically balanced.
Gene Ontology function: GO:0016206 catechol O-methyltransferase activity
Cross-references: MetaCyc RXN18C3-60; KEGG R00827; KEGG R07330
Specific form of: a catechol + S-adenosyl-L-methionine = a guaiacol + S-adenosyl-L-homocysteine + H(+) (RHEA:17877)

Enzymes curated in Swiss-Prot (1 proteins, 1 organisms):
- Solanum lycopersicum (Tomato) (Lycopersicon esculentum): CTOMT1, Cathecol O-methyltransferase 1 (A0A3Q7I9E2; physiological direction left-to-right; experimental; PMID:22103597)

Literature: PMID:22103597
